N-(3-phenoxycinnamyl)acetohydroxamic acid
Bos taurus, Comparative Toxicogenomics Database, MeSH C056614

N-(3-phenoxycinnamyl)acetohydroxamic acid results in decreased activity of protein:
- ALOX12, ALOX15 (PMID 8305483)
